# PPP3CB (protein phosphatase 3 catalytic subunit beta)

Organism: Homo sapiens
Source: CollecTRI2
Regulator class: candidate transcription cofactor
Content: signed links from curated resources and from text mining of abstracts (ExTRI2); counts in brackets are statements of an increase or a decrease

Activated targets (13):
- BCL2 (BCL2 apoptosis regulator): ExTRI2 (3 up, 0 down); PMID 21256088, 18097009
- CDH1 (cadherin 1): ExTRI2; PMID 30641937
- CTNNB1 (catenin beta 1): ExTRI2; PMID 30457174
- IL2 (interleukin 2): GOA; PMID 8978785
- IL6 (interleukin 6): SIGNOR (2 up, 0 down); PMID 18177723
- MAP3K5 (mitogen-activated protein kinase kinase kinase 5): ExTRI2; PMID 19815822
- MYC (MYC proto-oncogene, bHLH transcription factor): ExTRI2; PMID 30457174
- MYCN (MYCN proto-oncogene, bHLH transcription factor): ExTRI2; PMID 30457174
- MYF6 (myogenic factor 6): ExTRI2; PMID 20359506
- NFATC1 (nuclear factor of activated T cells 1): ExTRI2; PMID 12091710
- NFATC2 (nuclear factor of activated T cells 2): ExTRI2; PMID 12091710
- NFATC3 (nuclear factor of activated T cells 3): ExTRI2; PMID 12091710
- PTGS2 (prostaglandin-endoperoxide synthase 2): ExTRI2; PMID 17881460

Repressed targets (6):
- B3GAT3 (beta-1,3-glucuronyltransferase 3): ExTRI2; PMID 19147493
- IRS1 (insulin receptor substrate 1): ExTRI2; PMID 33976188
- MIR23A (microRNA 23a): ExTRI2; PMID 24336651
- IGF2 (insulin like growth factor 2): ExTRI2; PMID 33976188
- VIM (vimentin): ExTRI2; PMID 30641937
- GSK3B (glycogen synthase kinase 3 beta): ExTRI2; PMID 19029137

Targets with no sign in the literature, given a positive sign by the database's default rules (1):
- CYBB (cytochrome b-245 beta chain): ExTRI2; PMID 33615888
